DUMP biosynthesis in Haemophilus ducreyi (strain 35000HP / ATCC 700724)

Class: Pyrimidine metabolism

Sub-pathway: dUMP from dCTP (dUTP route)
Step 1 of 2: dCTP deaminase, gene dcd (HD_1661), UniProt Q7VL26, EC 3.5.4.13
  dCTP + H2O + H(+) = dUTP + NH4(+) [RHEA:22680]
  Evidence for the pathway: by sequence model
Step 2 of 2: Deoxyuridine 5'-triphosphate nucleotidohydrolase, gene dut (HD_0734), UniProt Q7VN49, EC 3.6.1.23
  dUTP + H2O = dUMP + diphosphate + H(+) [RHEA:10248]
  Cofactors: Mg(2+)
  Evidence for the pathway: by sequence model
